# paaX regulon

Organism: Escherichia coli str. K-12 substr. MG1655
Source: Abasy Atlas

Repressed targets (14):
- paaZ (b1387), oxepin-CoA hydrolase/3-oxo-5,6-dehydrosuberyl-CoA semialdehyde dehydrogenase: strong evidence
- paaX (b1399), PaaX: strong evidence
- paaY (b1400), 2-hydroxycyclohepta-1,4,6-triene-1-carboxyl-CoA thioesterase: strong evidence
- paaB (b1389), ring 1,2-phenylacetyl-CoA epoxidase subunit: strong evidence
- paaC (b1390), ring 1,2-phenylacetyl-CoA epoxidase, structural subunit: strong evidence
- paaA (b1388), ring 1,2-phenylacetyl-CoA epoxidase, monooxygenase subunit: strong evidence
- paaF (b1393), predicted 2,3-dehydroadipyl-CoA hydratase: strong evidence
- paaG (b1394), predicted ring 1,2-epoxyphenylacetyl-CoA isomerase (oxepin-CoA forming): strong evidence
- paaD (b1391), phenylacetate degradation protein: strong evidence
- paaE (b1392), ring 1,2-phenylacetyl-CoA epoxidase, reductase subunit: strong evidence
- paaJ (b1397), β-ketoadipyl-CoA thiolase: strong evidence
- paaK (b1398), phenylacetate-CoA ligase: strong evidence
- paaH (b1395), 3-hydroxyadipyl-CoA dehydrogenase (NAD+): strong evidence
- paaI (b1396), phenylacetyl-CoA thioesterase: strong evidence

Regulator gene: b1399, DNA-binding transcriptional repressor PaaX
